deglycase
KEGG ortholog K05520
Symbol: yhbO
EC: 3.5.1.124

Functional classification:
* KEGG Orthology (KO) > Brite Hierarchies > Protein families: metabolism > Peptidases and inhibitors
* Enzymes > 3. Hydrolases > 3.5  Acting on carbon-nitrogen bonds, other than peptide bonds > 3.5.1  In linear amides > 3.5.1.124  protein deglycase
* Peptidases and inhibitors > Cysteine peptidases > Family C56: PfpI endopeptidase family

Genes in model organisms:
* Escherichia coli K-12 MG1655: yhbO
* Pseudomonas aeruginosa PAO1: pfpI, PA4171, PA4336

Cross-references:
* COG: COG0693
* GO: 0036524

References:
* Abdallah J et al. The DJ-1 superfamily members YhbO and YajL from Escherichia coli repair proteins from glycation by methylglyoxal and glyoxal. Biochem Biophys Res Commun 470:282-6 (2016) doi:10.1016/j.bbrc.2016.01.068
